MNXR189366: dehydrogluconate dehydrogenase

Reaction: AH2 + 2,5-didehydro-D-gluconate = A + 2-dehydro-D-gluconate
Not balanced or not checked.
EC numbers: 1.1.99.4 (dehydrogluconate dehydrogenase)

The same reaction in each source database:
- Rhea 12368: 2-dehydro-D-gluconate + A = 2,5-didehydro-D-gluconate + AH2
